MNXR179236: Lipopolysaccharide core biosynthesis for Salmonella typhimurium

Reaction: 125 UDP (MNXM1102128) + 25 di-trans,octa-cis-undecaprenyl phosphate (MNXM1372532) + 1,2 diacylglycerol (S. typhimurium) (MNXM174299) + 125 ADP (MNXM40333) + 25 lipopolysaccharide core in salmonella (MNXM527976) = 25 UDP-N-acetyl-alpha-D-glucosamine (MNXM1104529) + 50 UDP-alpha-D-galactose (MNXM1104754) + 75 ADP-L-glycero-beta-D-manno-heptose (MNXM1108522) + 50 UDP-alpha-D-glucose (MNXM1364019) + 50 ATP (MNXM3) + Phosphatidylethanolamine (S. typhimurium) (MNXM621617) + 25 alpha-Kdo-(2->4)-alpha-Kdo-(2->6)-lipid A (E. coli) (MNXM730505) + 25 Undecaprenyl phosphate-4-amino-4-deoxy-L-arabinose (MNXM90891)
Not balanced or not checked.
Compounds:
- UDP (MNXM1102128; chebi:58223), C9H11N2O12P2, charge -3, SMILES O=C1C=CN([C@@H]2O[C@H](COP(=O)([O-])OP(=O)([O-])[O-])[C@@H](O)[C@H]2O)C(=O)N1
- di-trans,octa-cis-undecaprenyl phosphate (MNXM1372532; chebi:60392), C55H89O4P, charge -2, SMILES CC(C)=CCC/C(C)=C/CC/C(C)=C/CC/C(C)=C\CC/C(C)=C\CC/C(C)=C\CC/C(C)=C\CC/C(C)=C\CC/C(C)=C\CC/C(C)=C\CC/C(C)=C\COP(=O)([O-])[O-]
- 1,2 diacylglycerol (S. typhimurium) (MNXM174299; seedM:cpd29706)
- ADP (MNXM40333; chebi:456216), C10H12N5O10P2, charge -3, SMILES NC1=NC=NC2=C1N=CN2[C@@H]1O[C@H](COP(=O)([O-])OP(=O)([O-])[O-])[C@@H](O)[C@H]1O
- lipopolysaccharide core in salmonella (MNXM527976; seedM:cpd29716)
- UDP-N-acetyl-alpha-D-glucosamine (MNXM1104529; chebi:57705), C17H25N3O17P2, charge -2, SMILES CC(=O)N[C@H]1[C@@H](OP(=O)([O-])OP(=O)([O-])OC[C@H]2O[C@@H](N3C=CC(=O)NC3=O)[C@H](O)[C@@H]2O)O[C@H](CO)[C@@H](O)[C@@H]1O
- UDP-alpha-D-galactose (MNXM1104754; chebi:66914), C15H22N2O17P2, charge -2, SMILES O=C1C=CN([C@@H]2O[C@H](COP(=O)([O-])OP(=O)([O-])O[C@H]3O[C@H](CO)[C@H](O)[C@H](O)[C@H]3O)[C@@H](O)[C@H]2O)C(=O)N1
- ADP-L-glycero-beta-D-manno-heptose (MNXM1108522; chebi:61506), C17H25N5O16P2, charge -2, SMILES NC1=C2N=CN([C@@H]3O[C@H](COP(=O)([O-])OP(=O)([O-])O[C@@H]4O[C@H]([C@@H](O)CO)[C@@H](O)[C@H](O)[C@@H]4O)[C@@H](O)[C@H]3O)C2=NC=N1
- UDP-alpha-D-glucose (MNXM1364019; chebi:58885), C15H22N2O17P2, charge -2, SMILES O=C1C=CN([C@@H]2O[C@H](COP(=O)([O-])OP(=O)([O-])O[C@H]3O[C@H](CO)[C@@H](O)[C@H](O)[C@H]3O)[C@@H](O)[C@H]2O)C(=O)N1
- ATP (MNXM3; chebi:30616), C10H12N5O13P3, charge -4, SMILES NC1=NC=NC2=C1N=CN2[C@@H]1O[C@H](COP(=O)([O-])OP(=O)([O-])OP(=O)([O-])[O-])[C@@H](O)[C@H]1O
- Phosphatidylethanolamine (S. typhimurium) (MNXM621617; seedM:cpd29722)
- alpha-Kdo-(2->4)-alpha-Kdo-(2->6)-lipid A (E. coli) (MNXM730505; chebi:58540), C110H196N2O39P2, charge -6, SMILES CCCCCCCCCCCCCC(=O)O[C@H](CCCCCCCCCCC)CC(=O)O[C@@H]1[C@@H](NC(=O)C[C@@H](CCCCCCCCCCC)OC(=O)CCCCCCCCCCC)[C@H](OC[C@H]2O[C@H](OP(=O)([O-])[O-])[C@H](NC(=O)C[C@H](O)CCCCCCCCCCC)[C@@H](OC(=O)C[C@H](O)CCCCCCCCCCC)[C@@H]2O)O[C@H](CO[C@]2(C(=O)[O-])C[C@@H](O[C@]3(C(=O)[O-])C[C@@H](O)[C@@H](O)[C@@H]([C@H](O)CO)O3)[C@@H](O)[C@@H]([C@H](O)CO)O2)[C@H]1OP(=O)([O-])[O-]
- Undecaprenyl phosphate-4-amino-4-deoxy-L-arabinose (MNXM90891; biggM:uLa4n), C60H100NO7P, charge 0, SMILES CC(C)=CCCC(C)=CCCC(C)=CCCC(C)=CCCC(C)=CCCC(C)=CCCC(C)=CCCC(C)=CCCC(C)=CCCC(C)=CCCC(C)=CCOP(=O)([O-])OC1OCC([NH3+])C(O)C1O

The same reaction in each source database:
- ModelSEED rxn30492 (Lipopolysaccharide core biosynthesis for Salmonella typhimurium; LPSSYN_ST3): 2 ATP + 2 UDP-glucose + UDP-N-acetylglucosamine + 2 UDP-galactose + kdo2-lipid a + 3 ADP-L-glycero-D-manno-heptose + undecaprenyl phosphate-4-amino-4-deoxy-L-arabinose + 0.04 Phosphatidylethanolamine (S. typhimurium) = 5 ADP + 5 UDP + 9 H+ + di-trans,poly-cis-Undecaprenyl phosphate + 0.04 1,2 diacylglycerol (S. typhimurium) + lipopolysaccharide core in salmonella
